Regulon: IlvY regulon
Species: Shewanella pealeana ATCC 700345
Database: RegPrecise 3
Biological process: Branched-chain amino acid biosynthesis
Effector: Acetohydroxybutyrate; 2-Acetolactate
Regulator family: LysR
Regulator locus tag: Spea_0343
Regulog: IlvY - Shewanellaceae
Regulator type: Transcription factor
Regulation mode: activator (repressor)
Size: 2 genes in 2 operons
Method: comparative genomics reconstruction; positions are relative to the first gene's start codon

Regulated operons:
- ilvY. Sites: ATTGCTTAAAATGATAT at -92 (score 4.9); GTTGCATCTTTTGCAAC at -61 (score 4.6). Genes: ilvY (Spea_0343): HTH-type transcriptional regulator IlvY.
- ilvC. Sites: GTTGCAAAAGATGCAAC at -136 (score 4.6); ATATCATTTTAAGCAAT at -105 (score 4.9). Genes: ilvC (Spea_0344): Ketol-acid reductoisomerase (EC 1.1.1.86).
